MNXR130515: gentamicin 3-N-acetyltransferase

Reaction: acetyl-CoA + Gentamine C1a = N3'-Acetylgentamine C1a + CoA
Not balanced or not checked.
EC numbers: 2.3.1.60 (gentamicin 3-N-acetyltransferase)

The same reaction in each source database:
- SABIO-RK 11459: Acetyl-CoA + Gentamine C1a = Coenzyme A + N3'-Acetylgentamine C1a
